Category: MFS;SLC;SLC37
Organism: Homo sapiens
Source: Almen2009, classes

Members (4):
- SLC37A1, SLC37A2, SLC37A3, SLC37A4